Combinatorial therapeutic strategies targeting mitotic kinases (PLK1, AURKA, AURKB, MPS1) and kinesins (CENP-E, Eg5) in lung cancer
Mitotic Machinery Dysregulation in Lung Cancer: Biological Roles, Therapeutic Targeting, and Combination Strategies. Bárbara Pinto, et al. Pharmaceutics. 2026 Apr;18(4). PMC13119219, F3

Combinatorial therapeutic strategies targeting mitotic kinases (PLK1, AURKA, AURKB, MPS1) and kinesins (CENP-E, Eg5) in lung cancer. Co-inhibition of these targets with chemotherapy, radiotherapy, tyrosine kinase inhibitors, BCL-2 family inhibitors, MEK and PI3K pathway inhibitors, immunotherapy, and tumor microenvironment modulators promotes antitumor efficacy through multiple mechanisms, including spindle and chromosome segregation disruption, DNA damage amplification, PARP-mediated repair impairment, caspase-dependent apoptosis, modulation of PI3K/AKT/mTOR and RAF/MEK/ERK signaling, AP-1 transcriptional regulation, suppression of ABC transporters, and activation of STING/TBK1/STAT1-driven inflammatory and interferon responses with enhanced MHC-I-mediated CD8+ T-cell recognition. These effects collectively lead to mitotic destabilization, cytotoxic cell death, reduced proliferation, altered metabolic stress, and potentiated immune-mediated tumor suppression. Abbreviations: ABC: ATP-binding cassette transporters; AKT: protein kinase B; AP-1: activator protein 1; BIM: BCL-2–interacting mediator of cell death; BRCA1: breast cancer gene 1; CAIX: carbonic anhydrase IX; c-FOS: FBJ murine osteosarcoma viral oncogene homolog; c-JUN: Jun proto-oncogene, AP-1 transcription factor subunit; C-MYC: MYC proto-oncogene, bHLH transcription factor; CXCL1: C-X-C motif chemokine ligand 1; ERK: extracellular signal-regulated kinase; FOXO1/3: forkhead box O1/O3; IFN-β: interferon beta; MEK: MAPK/ERK kinase; MHC-I: major histocompatibility complex class I; mTOR: mechanistic target of rapamycin; p21: cyclin-dependent kinase inhibitor 1A; PARP: poly(ADP-ribose) polymerase; PD-L1: programmed death-ligand 1; PI3K: phosphoinositide 3-kinase; PRC1: protein regulator of cytokinesis 1; PUMA: p53 upregulated modulator of apoptosis; RAF: rapidly accelerated fibrosarcoma kinase; STAT1: signal transducer and activator of transcription 1; STING: stimulator of interferon genes; TBK1: TANK-binding kinase 1; TCR: T-cell receptor; VEGFR-A: vascular endothelial growth factor receptor A. Created in BioRender. Silva, P. (2026) https://BioRender.com/ghm4y8w (accessed on 22 January 2026)

Text mining of the figure suggests these Homo sapiens genes: CXCL10, MTOR, JUN, F3
